Organism: Aliarcobacter butzleri (strain RM4018) (Arcobacter butzleri)

Sub-pathway: riboflavin from 2-hydroxy-3-oxobutyl phosphate and 5-amino-6-(D-ribitylamino)uracil
Step 1 of 2: 6,7-dimethyl-8-ribityllumazine synthase, gene ribH (Abu_1846), UniProt A8EVW3, EC 2.5.1.78
  (2S)-2-hydroxy-3-oxobutyl phosphate + 5-amino-6-(D-ribitylamino)uracil = 6,7-dimethyl-8-(1-D-ribityl)lumazine + phosphate + 2 H2O + H(+) [RHEA:26152]
  Evidence for the pathway: by sequence model

Pathway: riboflavin biosynthesis (cofactor biosynthesis) in Aliarcobacter butzleri (strain RM4018) (Arcobacter butzleri).
